Caption: Metabolic features of C. variabile DSM 44702 relevant for the lifestyle on the surface of smear-ripened cheeses and during cheese ripening. The selected metabolic and regulatory features were deduced from the annotation of the complete genome sequence. Processes and relevant proteins associated with central carbohydrate metabolism, lipolysis and fatty acid metabolism, proteolysis and amino acid uptake, iron acquisition, stress responses, food quality, as well as flavor generation are indicated and labeled. Relevant transport systems are shown within the cell membrane. Numbers in parenthesis indicate the number of paralogs present in the C. variabile DSM 44702 genome. Relevant transcription regulators are shown by grey circles and boxed according to the physiological module they play a regulatory role in. Abbreviations: GABA, γ-amino butyric acid; PPP, pentose phosphate pathway; TCA, tricarboxylic acid cycle.
Paper: Complete genome sequence of Corynebacterium variabile DSM 44702 isolated from the surface of smear-ripened cheeses and insights into cheese ripening and flavor generation. Jasmin Schröder, et al. BMC Genomics. 2011;12:545-545. PMC3219685, F6
Pathway figure: Metabolic features of C
